Organism: Vibrio mimicus

Sub-pathway: (S)-tetrahydrodipicolinate from L-aspartate
Step 2 of 4: Aspartate-semialdehyde dehydrogenase, gene asd, UniProt Q60080, EC 1.2.1.11
  L-aspartate 4-semialdehyde + phosphate + NADP(+) = 4-phospho-L-aspartate + NADPH + H(+) [RHEA:24284]

Pathway: L-lysine biosynthesis via DAP pathway (amino-acid biosynthesis) in Vibrio mimicus.
